BirA regulon
Cellvibrio japonicus Ueda107, RegPrecise 3

Biological process: Biotin biosynthesis
Effector: Biotin
Regulator family: BirA
Regulator locus tag: CJA_0677
Regulog: BirA - Oceanospirillales/Alteromonadales
Regulator type: Transcription factor
Regulation mode: repressor
Size: 5 genes in 2 operons
Method: comparative genomics reconstruction; positions are relative to the first gene's start codon

Regulated operons:
- bioB-bioF-bioHC-bioD. Site: TAGTAAACC-(15)-GGTTGACAG at -63 (score 8.5). Genes: bioB (CJA_0426): Biotin synthase (EC 2.8.1.6); bioF (CJA_0427): 8-amino-7-oxononanoate synthase; bioHC (CJA_0428): Biotin synthesis protein BioH / Biotin synthesis protein BioC; bioD (CJA_0429): Dethiobiotin synthetase (EC 6.3.3.3).
- COG1040. Site: CTGTCAACC-(15)-GGTTTACTA at -147 (score 8.5). Genes: COG1040 (CJA_0425): Competence protein F homolog, phosphoribosyltransferase domain.
